Viridiplantae: enzymatic reactions outside pathways, EC 3.5

Source: PlantCyc

Reactions:
- a [protein]-N4-(N-acetyl-β-D-glucosaminyl)-L-asparagine + H2O => N-acetyl-β-glucosaminylamine + a [protein]-L-aspartate + H+ (EC 3.5.1.52; 3.5.1.52-RXN)
   enzyme: peptide-N4-(N-acetyl-beta-glucosaminyl)asparagine amidase [Arabidopsis thaliana], encoded by AT5G49570
- H2O + a monocarboxylic acid amide => a monocarboxylate + ammonium (EC 3.5.1.4; AMIDASE-RXN)
   enzyme: amidase [Arabidopsis thaliana], encoded by AT1G08980; evidence: PMID 16738862, 17555521, 15749753, 12430025, 12620340. Note: Indole-3-acetic acid (IAA) is a major form of the phytohormone auxin that is found throughout the plant kingdom. This enzyme can catalyze the formation of IAA from indole-3-acetamide (IAM), a metabolite shown to exist in Arabidopsis thaliana grown under sterile conditions, demonstrating that this compound is not coming from bacterial contamination. Unlike similar proteins found in other organisms which act as homodimers, AMI1 appears to exist as a monomer [PMID 12620340, 17555521]. Ser137 is required for AMI1 enzymatic activity. Purified recombinant AMI1 has its highest activity with indole-3-acetamide followed by L-asparagine, 1-naphthalene-acetamide, and nicotinamide.
- a nitrile + 2 H2O => a carboxylate + ammonium (EC 3.5.5.1; 3.5.5.1-RXN)
   enzyme: NIT1 [Zea mays], encoded by Zm00001d017352. Note: Little activity with indole-3-acetonitrile under conditions where NIT2 is active. The heterodimer with NIT2 acquires a new activity, beta-cyanoalanine hydrolysis.
   enzyme: nitrilase [Arabidopsis thaliana], encoded by NIT4 (AT5G22300)
- H2O + N-(4-aminobenzoyl)-L-glutamate => 4-aminobenzoate + L-glutamate (EC 3.5.1; RXN0-5040)
   enzyme: p-aminobenzoylglutamate hydrolase [Arabidopsis thaliana], gene not recorded; evidence: PMID 17698154. Note: Partially purified protein was isolated from roots of Arabidopsis thaliana, it was shown to have folate hydrolyzing properties with a molecular weight of 200kDa. The protein was able to hydrolyse p-aminobenzoyl glutamate to 4-aminobenzoate and L-glutamate. Biochemical characterization of the enzyme indicates it to be a metalloenzyme.
- (+)-7-epi-jasmonoyl-L-isoleucine + H2O => (+)-7-epi-jasmonate + L-isoleucine (EC 3.5.1.127; RXN-18484)
   enzyme: jasmonoyl-L-isoleucine hydrolase [Arabidopsis thaliana], encoded by AT1G44350; evidence: PMID 11923288, 24052260. Note: Arabidopsis thaliana contains seven genes encoding members of the IAA-amino acid hydrolase family (ILL1, ILL2, ILL3, ILL4, ILL5, ILL6, and ILR1). A few have been shown, genetically and/or biochemically, to be physiologically relevant to IAA conjugate hydrolysis. After a homologue of ILL4 from Nicotiana attenuata (named J1H) was shown to catalyze the hydrolysis of both indole-3-acetyl-L-alanine and (+)-7-epi-jasmonoyl-L-isoleucine, the activity of ILL4 and the related ILL6 against jasmonoyl-animo acid conjugates was tested. The gene was cloned (without its N-terminal signal peptide) with a His tag and expressed in Escherichia coli, and the recombinant protein was purified. As with the Nicotiana attenuata enzyme, ILL6 was shown to efficiently hydrolyze both indole-3-acetyl-L-alanine and (+)-7-epi-jasmonoyl-L-isoleucine (although less efficiently than ILL4). In addition, the enzyme was shown to hydrolyze the hydroxylated derivative, (+)-7-epi-12-hydroxyjasmonoyl-L-isoleucine, producing cis-tuberonic acid.
   enzyme: jasmonoyl-L-isoleucine hydrolase [Arabidopsis thaliana], encoded by ILL4 (At1g51760); located in endoplasmic reticulum; evidence: PMID 11923288, 9342878, 10072397, 24052260. Note: Arabidopsis thaliana contains seven genes encoding members of the IAA-amino acid hydrolase family (ILL1, ILL2, ILL3, ILL4, ILL5, AT1G44350, and ilr1). A few have been shown, genetically and/or biochemically, to be physiologically relevant to IAA conjugate hydrolysis. The ILL4 gene (also known IAR3) is expressed most strongly in roots, stems, and flowers. It was initially described as a wound- and jasmonate-induced gene, and named Jasmonate Responsive 3 (JR3). In vitro assay of purified GST-fusion protein indicated it specifically hydrolyzes (indol-3-yl)acetyl-L-alanine. After a homologue of ILL4 from Nicotiana attenuata (named J1H) was shown to catalyze the hydrolysis of both (indol-3-yl)acetyl-L-alanine and (+)-7-epi-jasmonoyl-L-isoleucine, the activity of ILL4 against jasmonoyl-animo acid conjugates has been tested. The gene was cloned (without its N-terminal signal peptide) with a His tag and expressed in Escherichia coli, and the recombinant protein was purified. As with the Nicotiana attenuata enzyme, ILL4 was shown to efficiently hydrolyze (+)-7-epi-jasmonoyl-L-isoleucine. In addition, the enzyme was shown to hydrolyze the hydroxylated derivative, (+)-7-epi-12-hydroxyjasmonoyl-L-isoleucine, producing cis-tuberonic acid.
- an N-(long-chain-acyl)ethanolamine + H2O => a long-chain fatty acid + ethanolamine (EC 3.5.1.60; 3.5.1.60-RXN)
   enzyme: N-(long-chain-acyl)ethanolamine deacylase [Arabidopsis thaliana], encoded by AT5G64440
